Pathway figure: Role for proteasome inhibition in the modulation of fibrogenic mechanisms mediated by RPE cells
Paper: Involvement of the ubiquitin-proteasome system in the expression of extracellular matrix genes in retinal pigment epithelial cells. J. Emanuel Ramos de Carvalho, et al. Biochem Biophys Rep. 2018 Mar;13:83-92. PMC5789218, F7
Text mining of the figure suggests these Homo sapiens genes: MAPK3, SMAD4, SMAD5, EDA, SMAD9, MAPK12, SMAD6, SMAD7, ROCK1, MAPK9, MAPK14, MAPK1, VEGFC, MAPK13, MAPK8, MAPK11, MAPK10, TIMP1, TGFB1, TGFB2, RHOA, SMAD3, ROCK2, SMAD1, SMAD2, TGFB3, VEGFB, PGF, VEGFD, VEGFA

Caption: A role for proteasome inhibition in the modulation of fibrogenic mechanisms mediated by RPE cells. TGFβ activates multiple pathways, including the Smad, Rho-like GTPase, PI3K/AKT and MAPK pathways, resulting in the transcription of several pro-fibrogenic genes such as CTGF, FN, FN EDA, VEGF and down-regulation of PPARγ transcription. These effects contribute to epithelial-mesenchymal transition processes in RPE cells and initiation of fibrosis. Proteasome inhibition halts cell cycle progression and downregulates transcription of FN, FN EDA, TGFβ, VEGF and TIMP-1 whilst transcription of the anti-fibrogenic factor PPARγ is up-regulated, also upon exposure to TGFβ. Effects of proteasome inhibition are depicted as dotted lines. Abbreviations: connective tissue growth factor (CTGF); fibronectin (FN); fibronectin EDA (FN EDA); MAP kinase pathway (MAPK); phosphatidylinositol-3-kinase pathway (PI3K/AKT); retinal pigment epithelium cells (RPE); Rho-like GTPase pathway (RhoA/ROCK); tissue inhibitor metalloproteinase-1 (TIMP-1); transforming growth factor β (TGFβ); transforming growth factor receptor (TGFR); vascular endothelial growth factor (VEGF).
